Pathway: L-asparagine biosynthesis
Organism: Streptococcus pneumoniae serotype 4 (strain ATCC BAA-334 / TIGR4)

Class: Amino-acid biosynthesis

Sub-pathway: L-asparagine from L-aspartate (ammonia route)
Step 1 of 1: Aspartate--ammonia ligase, gene asnA (SP_1970), UniProt Q97NQ0, EC 6.3.1.1
  L-aspartate + NH4(+) + ATP = L-asparagine + AMP + diphosphate + H(+) [RHEA:11372]
  Location: Cytoplasm
  Evidence for the pathway: by sequence model
